Ortholog: aspergillopepsin I
KEGG ortholog K06004
EC: 3.4.23.18

## Functional classification
  KEGG Orthology (KO) > Brite Hierarchies > Protein families: metabolism > Peptidases and inhibitors
  Enzymes > 3. Hydrolases > 3.4  Acting on peptide bonds (peptidases) > 3.4.23  Aspartic endopeptidases > 3.4.23.18  aspergillopepsin I
  Peptidases and inhibitors > Aspartic peptidases > Family A1: pepsin family

## References
  Lee JD and Kolattukudy PE. Molecular cloning of the cDNA and gene for an elastinolytic aspartic proteinase from Aspergillus fumigatus and evidence of its secretion by the fungus during invasion of the host lung. Infect Immun 63:3796-803 (1995) PMID:7558282
  Chang WJ et al. The structure and function of acid proteases. VI. Effects of acid protease-specific inhibitors on the acid proteases from Aspergillus niger var. macrosporus. J Biochem 80:975-81 (1976) PMID:12156
